Ortholog: regulatory protein spx
KEGG ortholog K16509
Symbol: spxA

Functional classification:
- KEGG Orthology (KO) > Not Included in Pathway or Brite > Unclassified: genetic information processing > Transcription

Genes in model organisms:
- Bacillus subtilis subsp. subtilis 168: spxA, mgsR

Cross-references:
- COG: COG1393

References:
- Zuber P. Spx-RNA polymerase interaction and global transcriptional control during oxidative stress. J Bacteriol 186:1911-8 (2004) PMID:15028674
- Nakano S et al. A regulatory protein that interferes with activator-stimulated transcription in bacteria. Proc Natl Acad Sci U S A 100:4233-8 (2003) PMID:12642660
